MPDZ (multiple PDZ domain protein)
Signalling relations curated in SPIKE. Organism: Homo sapiens.

Interacts with: MYO3A [PMID 18973575]; HTR2B [PMID 11150294]; PLEKHA1 [PMID 11802782]; PLEKHA2 [PMID 14516276]; OR3A1 [PMID 19909339]; OR1D2 [PMID 19909339]; HTR2C [PMID 11150294]; SSTR3 [PMID 19071123]; HTR2A [PMID 11150294]; HEATR6 [PMID 16192269]; OR2AG1 (IP) [PMID 19909339]; ABCA1 (Y2H) [PMID 17145710]